Protein: CREBBP (CREB binding lysine acetyltransferase)
Species: Homo sapiens
Database: PhosphoSitePlus regulatory sites
Protein type: ACETYLTRANSFERASE; Acetyltransferase; DNA-binding; EC 2.3.1.48; Motility/polarity/chemotaxis; Nuclear receptor co-regulator; Transcription, coactivator/corepressor
UniProt: Q92793

Modified sites with a known effect (11):
- S93 phosphorylation: IGNVSASsPVQQGLG | function: molecular association, regulation | process: cell differentiation, inhibited; cell growth, induced | protein binding: CTNNB1 (induced) | PMID 21751375
- S124 phosphorylation: AMGKSPLsQGDSSAP | function: molecular association, regulation | protein binding: MRE11A (induced) | PMID 38128537
- R601 methylation: EHVTQDLrSHLVHKL | domain KIX | function: protein conformation | PMID 12795599
- Y659 phosphorylation: HLLAEKIyKIQKELE | domain KIX | function: molecular association, regulation | process: transcription, altered | protein binding: Myb (induced); CBP (induced) | PMID 12196545
- R714 methylation: PLSLPVNrMQVSQGM | process: transcription, induced; signaling pathway regulation | note: steroid hormone signaling, GRIP1 and steroid hormone-induced  transcription | PMID 12374746
- R742 methylation: PQAPMGPrAASPMNH | function: molecular association, regulation; acetylation; enzymatic activity, induced | process: transcription, induced; signaling pathway regulation | protein binding: RAC3 (induced); ER-alpha (induced) | other binding: DNA (induced) | note: steroid hormone signaling, GRIP1 and steroid hormone-induced  transcription; induces CBP autoacetylation | PMID 12374746; 21632823
- R768 methylation: GMAISPSrMPQPPNM | function: molecular association, regulation; acetylation; enzymatic activity, induced | process: transcription, induced; signaling pathway regulation | protein binding: RAC3 (induced); ER-alpha (induced) | other binding: DNA (induced) | note: steroid hormone signaling, GRIP1 and steroid hormone-induced  transcription; induces CBP autoacetylation | PMID 12374746; 21632823
- Y1125 phosphorylation: QLLGIPDyFDIVKNP | domain Bromodomain | process: cell differentiation, induced; signaling pathway regulation | note: regulates T-cell responses to infection, cytokine signaling pathway | PMID 30573679
- K1595 acetylation: KNNKKTNkNKSSISR | domain HAT_KAT11 | function: acetylation | note: autoacetylation of CBP K1596 (autoregulatory loop (AL) of CBP) has a negative regulatory effect on acetylation of H3K27 | PMID 28630323
- T1871 phosphorylation: LMRRRMAtMNTRNVP | function: molecular association, regulation; ubiquitination | process: carcinogenesis, induced; cell growth, induced; signaling pathway regulation | protein binding: MDM2 (induced) | PMID 22349818; 23434580
- R2151 methylation: AMQAGVPrPGVPPQQ | function: molecular association, regulation; acetylation; enzymatic activity, induced | protein binding: RAC3 (induced); ER-alpha (induced) | other binding: DNA (induced) | note: induces CBP autoacetylation | PMID 21632823
